OptFlux repository model AraGEM: Propanoate metabolism
Organism: Arabidopsis thaliana
15 reactions and 22 genes.

1. 1-aminocyclopropane-1-carboxylate synthase 2 / ACC synthase 2 (ACS2) (ACC1), EC 4.4.1.14
   S-Adenosyl-L-methionine -> 1-Aminocyclopropane-1-carboxylate + 5'-Methylthioadenosine  (cytosol)
   Genes: ACS4 or ACS9 or ACS1 or ACS8 or ACS5

2. acetyl-CoA C-acyltransferase, putative / 3-ketoacyl-CoA thiolase, putative, EC 2.3.1.9
   2 Acetyl-CoA <-> CoA_m + Acetoacetyl-CoA  (mitochondrion)
   Genes: ACAT2

3. acetyl-CoA C-acyltransferase, putative / 3-ketoacyl-CoA thiolase, putative, EC 2.3.1.9
   2 Acetyl-CoA <-> CoA + Acetoacetyl-CoA  (plastid)
   Genes: ACAT2

4. acetyl-CoA C-acyltransferase, putative / 3-ketoacyl-CoA thiolase, putative, EC 2.3.1.9
   2 Acetyl-CoA <-> CoA_x + Acetoacetyl-CoA  (peroxisome)
   Genes: ACAT2

5. acetyl-CoA carboxylase 1 (ACC1), EC 6.4.1.2
   ATP_p + Acetyl-CoA + HCO3- -> ADP_p + Orthophosphate_p + Malonyl-CoA  (plastid)
   Genes: ACC1 or CAC3

6. L-lactate dehydrogenase, putative, EC 1.1.1.27
   2-Hydroxybutanoic acid + NAD+ -> 2-Oxobutanoate + NADH + H+_c  (cytosol)
   Genes: AT4G17260

7. acetyl-CoA synthetase (acetate-CoA ligase), putative, EC 6.2.1.17
   ATP_c + Propanoate <-> Pyrophosphate_c + Propinol adenylate  (cytosol)

8. acetyl-CoA synthetase (acetate-CoA ligase), putative, EC 6.2.1.17
   Propinol adenylate + CoA_c <-> AMP_c + Propanoyl-CoA  (cytosol)

9. acyl-CoA dehydrogenase-related, EC 1.3.99.3
   Electron-transferring flavoprotein + Propanoyl-CoA <-> Reduced electron-transferring flavoprotein + Propenoyl-CoA  (cytosol)
   Genes: IBR3

10. enoyl-CoA hydratase/isomerase family protein, EC 4.2.1.17
   3-Hydroxypropionyl-CoA <-> Propenoyl-CoA + H2O_c  (cytosol)
   Genes: MFP2 or ECHIA or AT4G16800 or AIM1

11. aldehyde dehydrogenase, mitochondrial (ALDH3), EC 1.2.1.3
   2-Propyn-1-al + NAD+ + H2O_c -> Propynoate + NADH  (cytosol)
   Genes: ALDH2B7 or ALDH7B4 or ALDH2B4 or ALDH3I1

12. malonyl-CoA decarboxylase family protein, EC 4.1.1.9
   Malonyl-CoA -> Acetyl-CoA + CO2_c  (cytosol)

13. acetyl-CoA C-acyltransferase, putative / 3-ketoacyl-CoA thiolase, putative, EC 2.3.1.16, 2.3.1.9
   2 Acetyl-CoA <-> CoA_c + Acetoacetyl-CoA  (cytosol)
   Genes: PKT4 or PKT3 or ACAT2 or KAT5

14. methylmalonate-semialdehyde dehydrogenase, putative, EC 1.2.1.27
   (S)-Methylmalonate semialdehyde + CoA_c + NAD+ -> Propanoyl-CoA + CO2_c + NADH + H+_c  (cytosol)
   Genes: ALDH6B2

15. acetyl-CoA carboxylase 1 (ACC1), EC 6.4.1.2
   ATP_c + Acetyl-CoA + HCO3- -> ADP_c + Orthophosphate_c + Malonyl-CoA  (cytosol)
   Genes: ACC1 or CAC3

Genes: ACS4, ACS9, ACS1, ACS8, ACS5, PKT4, PKT3, ACAT2, KAT5, ACC1, CAC3, ALDH6B2, AT4G17260, ALDH2B7, ALDH7B4, ALDH2B4, ALDH3I1, MFP2, ECHIA, AT4G16800, AIM1, IBR3